Kinetic measurements of one enzymatic reaction
Pseudomonas aeruginosa: mannose-1-phosphate guanylyltransferase (EC 2.7.7.13), algA (P07874). Source: Identification of Amino Acid Residues Involved in the Activity of Phosphomannose Isomerase-Guanosine 5'-Diphospho-D-mannose Pyrophosphorylase A BIFUNCTIONAL ENZYME IN THE ALGINATE BIOSYNTHETIC PATHWAY OF PSEUDOMONAS AERUGINOSA* (PMID 8106458).
  - forward direction; pH 7.5, 25 °C; Km(GTP) 4.12e-05 M, concentration(unknown compound) 0.2 mg/ml, concentration(D-Mannose 1-phosphate) 0 to 0.001 M, Vmax 5.705e-08 katal g^-1, Km(D-Mannose 1-phosphate) 8.2e-06 M, concentration(GTP) 0 to 0.001 M
  - forward direction
Sus scrofa: mannose-1-phosphate guanylyltransferase (EC 2.7.7.13).
  - forward direction; recombinant; pH 7.5, 37 °C; concentration(GTP) 0.002 M, Km(GTP) 0.00036 M, Km(D-Mannose 1-phosphate) 0.0002 M, concentration(Mg2+) 0.004 M, Vmax 9.333e-06 mol/s, concentration(D-Mannose 1-phosphate) 0.002 M
  - reverse direction; recombinant; pH 7.5, 37 °C; concentration(Diphosphate) 0.005 M, Km(GDPmannose) 3.9e-08 M, concentration(GDPmannose) 0 to 0.0001 M, Vmax 2.333e-10 mol/s, concentration(Mg2+) 0.004 M
Sus scrofa: mannose-1-phosphate guanylyltransferase (EC 2.7.7.13), GMPPB (P0C5I2). Source: GDP-mannose pyrophosphorylase. Purification to homogeneity, properties, and utilization to prepare photoaffinity analogs (PMID 7688733).
  - reverse direction; tissue liver; inhibited by GDPglucose; rate law Inhibition; pH 7.5, 37 °C; Ki(GDPglucose) 0.011 M, concentration(unknown compound) 0.1 mg/ml, concentration(GDPglucose) 0 to 0.02 M, concentration(Diphosphate) 0.005 M, concentration(GDPmannose) 0.0001 M
  - reverse direction; tissue liver; inhibited by D-Glucose 1-phosphate; rate law Inhibition; pH 7.5, 37 °C; Ki(D-Glucose 1-phosphate) 0.0025 M, concentration(Diphosphate) 0.005 M, concentration(D-Glucose 1-phosphate) 0 to 0.02 M, concentration(unknown compound) 0.1 mg/ml, concentration(GDPmannose) 0.0001 M
  - reverse direction; tissue liver; inhibited by GMP; concentration(GDPmannose) 0.0001 M, IC50(GMP) 0.0004 M, concentration(Diphosphate) 0.005 M
  - reverse direction; tissue liver; inhibited by GDP; concentration(GDPmannose) 0.0001 M, concentration(Diphosphate) 0.005 M, IC50(GDP) 0.0004 M

Reaction: GTP + D-Mannose 1-phosphate <-> Diphosphate + GDPmannose (SABIO-RK)